RAMP1: pathway-derived functional interactions
Reactome functional interaction network. Organism: Homo sapiens.

- RAMP1 is acted on by [catalysis, same complex, shared input] GNAS, GNB1, GNG2.
- RAMP1 is acted on by [catalysis, shared input] ADORA2B.
- RAMP1 is functionally linked, without direction, to [same complex, shared input] CALCA, CALCB, IAPP.
- RAMP1 is functionally linked, without direction, to [same complex] CALCR, CALCRL.